Text mining of the figure suggests these Homo sapiens genes: BAX, BCL2, GSK3B, NR4A1, CTNNB1, PAX8, TBX1

Caption: Diagrammatic representation of known mechanisms of action of lithium in endocrine cancers. Lithium treatment inactivates GSK-3β by phosphorylating it. Inactivation of GSK-3β can promote cell death by increasing the expression of cyclin-dependent kinase inhibitors (p21, p15, p27) that promotes cell cycle arrest and/or by increasing the expression of transcription factors (NR4A1) which induce expression of pro-apoptotic genes. Depending upon the cell types and concentration, lithium can also promote cellular proliferation by activating Wnt/β-catenin signaling pathway and its downstream mediators which have the ability to regulate the expression of various genes that play important role in cell growth and survival (e.g., Cyclin D1, TBX1). Lithium treatment can also promoter cell differentiation by increasing the expression of tissue specific transcription factors (TTF-1, PAX8). Also, lithium treatment at low concentration provide protective effects to the cells against toxic compounds by inhibiting the expression of BAX (pro-apoptotic gene) and promoting the expression of BCL2 (anti-apoptotic gene). Besides these, there might be other mechanisms of action involved which are currently unknown.
Paper: The Role of Lithium in Management of Endocrine Tumors—A Comprehensive Review. Shilpa Thakur, et al. Front Oncol. 2019;9:1092. PMC6842984, F1
Pathway figure: Diagrammatic representation of known mechanisms of action of lithium in endocrine cancers
